arsanilate (cpd46565) in ModelSEED biochemistry

formula C6H7AsNO3, charge -1, mass 216.048; SMILES Nc1ccc([As](=O)([O-])O)cc1; InChIKey XKNKHVGWJDPIRJ-UHFFFAOYSA-M

Synonyms: arsanilic acid; hydrogen (4-aminophenyl)arsonate; p-ASA(V)

MetaCyc CPD-22663

Formed in:
- O2 + 2 (4-aminophenyl)arsonous acid <=> 2 H+ + 2 arsanilate (rxn59785)
- 3 NADPH + 3 H+ + nitarsone (V) => 2 H2O + 3 NADP + arsanilate (rxn60398)
Consumed in:
- arsanilate <=> (4-aminophenyl)arsonous acid (rxn59418)